ESRRB (estrogen-related receptor beta)
Signalling relations curated in SPIKE. Organism: Homo sapiens.

- Interacts with: PSMC5 (IP) [PMID 16713569]